SBML model, repository NawelZk/Large_scale_computational_modelling_of_the_M1_and_M2_synovial_macrophages_in_Rheumatoid_Arthritis: M1_model_export_upstream_phenotype_of_interest (part 1 of 2)

Created by CaSQ 1.3.0


Species
- IL18/IL18R1_complex: symbol csa6; levels 0-1
- TLR2/TLR6_complex: symbol csa14; levels 0-1; fixed
- TRAF2/TRAF6_complex: symbol csa466; levels 0-1
- TRAF6/TAB1/TAB2/TAK1_complex: symbol csa16; levels 0-1
- RELA/NFKB1_complex_M1 macrophage : nucleus: symbol csa9; levels 0-1
- IKK_complex: symbol csa8; levels 0-1
- IKKE/TBK1_complex: symbol csa58; levels 0-1; fixed
- RELA/NFKB1_complex_M1 macrophage : Cytoplasm: symbol csa13; levels 0-1
- ITGB1/ITGA1_complex: symbol csa297; levels 0-1; fixed
- TRAF6/ECSIT/MEKK1/TAB1/TAB2/TAK1_complex: symbol csa3; levels 0-1
- TNF/TNFRSF1A_complex: symbol csa39; levels 0-1
- MYD88/TIRAP/TOLLIP_complex: symbol csa12; levels 0-1
- UEV1A/UBC13_complex: symbol csa35; levels 0-1; fixed
- TLR9/DNA_complex: symbol csa20; levels 0-1
- IL1/IL1R_complex: symbol csa21; levels 0-1
- SMAD2/SARA_complex: symbol csa59; levels 0-1; fixed
- NFKBIA/RELA/NFKB1_complex: symbol csa2; levels 0-1; fixed
- SHP2/GRB2_complex: symbol csa57; levels 0-1
- GAL/GALR2_complex: symbol csa384; levels 0-1
- TRAM1/TRIF_complex: symbol csa76; levels 0-1
- GNA12/GNA13_complex: symbol csa386; levels 0-1
- notch1/JAG1_complex: symbol csa60; levels 0-1; fixed
- IRAK1/IRAK4_complex: symbol csa33; levels 0-1
- TLR3/dsRNA_complex: symbol csa36; levels 0-1
- GNB/GNG/GNAI3_complex: symbol csa88; levels 0-1; fixed
- TRAF2/RIP1/TRADD/TAK1/TAB1/TAB2_complex: symbol csa38; levels 0-1
- NFKB1/TPL2_complex: symbol csa17; levels 0-1; fixed
- CSF2RA/CSF2RB_complex: symbol csa41; levels 0-1; fixed
- IFNAR1/IFNAR2_complex: symbol csa43; levels 0-1; fixed
- ACVR2A/ACVR2B_complex: symbol csa70; levels 0-1; fixed
- ACVR2A/ACVR2B/INHBB_complex: symbol csa306; levels 0-1
- STAT3/STAT3_complex: symbol csa66; levels 0-1
- IFNAR1/IFNAR2/IFNb_complex: symbol csa44; levels 0-1
- STAT4/STAT4_complex: symbol csa84; levels 0-1
- IKKE/TBK1/TRAF3_complex: symbol csa26; levels 0-1
- TLR1/TLR2/biglycan_complex: symbol csa28; levels 0-1
- gamma secretase complex_complex: symbol csa62; levels 0-1; fixed
- NICD/CSL/SKIP/MAML1/ep300_complex: symbol csa63; levels 0-1
- FASL/FAS_complex: symbol csa91; levels 0-1
- IL12RB_complex: symbol csa80; levels 0-1; fixed
- JAK2/TYK2_complex: symbol csa460; levels 0-1
- IL23R/IL12RB1_complex: symbol csa69; levels 0-1; fixed
- IL23R/IL12RB1/IL23_complex: symbol csa67; levels 0-1
- IL12RB/IL12_complex: symbol csa81; levels 0-1
- TLR7/TLR8/ssRNA_complex: symbol csa5; levels 0-1; fixed
- STAT1/STAT2/IRF9_complex: symbol csa49; levels 0-1
- STAT1/STAT1_complex: symbol csa54; levels 0-1
- SMAD2/SMAD4_complex: symbol csa75; levels 0-1
- IFNGR1/IFNGR2_complex: symbol csa64; levels 0-1; fixed
- IFNGR1/IFNGR2/IFNg_complex: symbol csa51; levels 0-1
- IL6/IL6R/IL6ST_complex: symbol csa82; levels 0-1
- CCL2/CCR2_complex: symbol csa86; levels 0-1
- CSF2RA/CSF2RB/CSF2_complex: symbol csa42; levels 0-1
- p300/SP1_complex: symbol csa73; levels 0-1
- NLRP3 INFLAMMASOME_complex: symbol csa90; levels 0-1
- IFNAR1/IFNAR2/IFNa_complex: symbol csa45; levels 0-1
- C5a/C5aR1_complex: symbol csa40; levels 0-1
- CXCR1/IL8_complex: symbol csa92; levels 0-1
- CCL21/CCR7_complex: symbol csa272; levels 0-1
- IKK1/IKK2_complex: symbol csa279; levels 0-1
- RELA/NFKB1/NFKBIE_complex: symbol csa280; levels 0-1; fixed
- TNFSF11/TNFRSF11_complex: symbol csa290; levels 0-1
- ITGB1/ITGA1/col4a_complex: symbol csa298; levels 0-1
- TLR1/TLR2_complex: symbol csa25; levels 0-1; fixed
- TLR4/Md2/CD14/fibrinogen_complex: symbol csa18; levels 0-1; fixed
- ACVR2A/ACVR2B/INHBA_complex: symbol csa71; levels 0-1
- IL11/IL11Ra/IL6ST_complex: symbol csa314; levels 0-1; fixed
- CXCL1/CXCR1_complex: symbol csa377; levels 0-1
- IFNE/IFNAR1/IFNAR2_complex: symbol csa378; levels 0-1
- TLR2/TLR6/biglycan_complex: symbol csa23; levels 0-1
- HLA-B/LILRB1_complex: symbol csa396; levels 0-1; fixed
- STAT5/CRKL_complex: symbol csa405; levels 0-1
- CD40LG/ITGB1/ITGA1_complex: symbol csa458; levels 0-1; fixed
- JAK1/TYK2_complex: symbol csa462; levels 0-1
- JAK1/JAK2_complex: symbol csa464; levels 0-1
- TRADD/TRAF2/RIP1_complex: symbol csa4; levels 0-1
- IL1R_complex: symbol csa467; levels 0-1; fixed
- IL18_M1 macrophage : Extracellular Space: symbol sa1; levels 0-1
- p38 MAP KINASE_phosphorylated_M1 macrophage : nucleus: symbol sa2; levels 0-1
- MK2_phosphorylated: symbol sa3; levels 0-1; fixed
- TAK1: symbol sa5; levels 0-1; fixed
- NIK: symbol sa7; levels 0-1
- MYD88: symbol sa9; levels 0-1
- MKK3_phosphorylated: symbol sa12; levels 0-1
- IL6_M1 macrophage : Extracellular Space: symbol sa16; levels 0-1
- c5a: symbol sa18; levels 0-1; fixed
- IL1B_M1 macrophage : Extracellular Space: symbol sa20; levels 0-1
- TRADD: symbol sa22; levels 0-1
- p38 MAP KINASE_phosphorylated_M1 macrophage : Cytoplasm: symbol sa24; levels 0-1
- TNF_M1 macrophage : Extracellular Space: symbol sa26; levels 0-1
- TLR5: symbol sa27; levels 0-1; fixed
- IRAK4_phosphorylated: symbol sa30; levels 0-1
- IRAK1: symbol sa31; levels 0-1; fixed
- TRAF6_ubiquitinated: symbol sa32; levels 0-1
- PP4: symbol sa33; levels 0-1; fixed
- TAB1: symbol sa34; levels 0-1; fixed
- TAB2_phosphorylated: symbol sa35; levels 0-1
- MEKK1: symbol sa42; levels 0-1; fixed
- ECSIT: symbol sa43; levels 0-1; fixed
- TPL2: symbol sa44; levels 0-1
- MEK1_phosphorylated: symbol sa47; levels 0-1
- MEK2_phosphorylated: symbol sa49; levels 0-1
- ERK1_phosphorylated_M1 macrophage : Cytoplasm: symbol sa52; levels 0-1
- AP-1: symbol sa53; levels 0-1
- AP-1_phosphorylated: symbol sa54; levels 0-1
- MKK6_phosphorylated: symbol sa56; levels 0-1
- MKK4_phosphorylated: symbol sa58; levels 0-1
- MKK7_phosphorylated: symbol sa60; levels 0-1
- JNK1_phosphorylated_M1 macrophage : Cytoplasm: symbol sa62; levels 0-1
- JNK1_phosphorylated_M1 macrophage : nucleus: symbol sa63; levels 0-1
- TNFA_rna: symbol sa80; levels 0-1
- Bcl2_rna: symbol sa83; levels 0-1
- XIAP: symbol sa88; levels 0-1
- cFLIP: symbol sa92; levels 0-1
- IL12_M1 macrophage : Extracellular Space: symbol sa96; levels 0-1
- CXCL1_M1 macrophage : Secreted components: symbol sa103; levels 0-1
- biglycan_simple_molecule: symbol sa112; levels 0-1; fixed
- Rac1: symbol sa119; levels 0-1
- PI3K: symbol sa121; levels 0-1
- AKT1: symbol sa123; levels 0-1
- RAF1: symbol sa129; levels 0-1
- TRAM1: symbol sa134; levels 0-1
- TRAF3: symbol sa136; levels 0-1
- IRF3_phosphorylated: symbol sa139; levels 0-1
- IRF7: symbol sa142; levels 0-1
- OPN: symbol sa152; levels 0-1; fixed
- DNA_simple_molecule: symbol sa176; levels 0-1; fixed
- dsRNA_simple_molecule: symbol sa177; levels 0-1; fixed
- TRIF: symbol sa179; levels 0-1
- ERK1_phosphorylated_M1 macrophage : nucleus: symbol sa180; levels 0-1
- cIAP1: symbol sa183; levels 0-1; fixed
- ASK1: symbol sa189; levels 0-1
- Prkcd: symbol sa190; levels 0-1; fixed
- NFAT5: symbol sa192; levels 0-1
- BCL3_rna: symbol sa208; levels 0-1
- CSF2_M1 macrophage : Extracellular Space: symbol sa226; levels 0-1
- BCL2_M1 macrophage :Mitochondria membrane: symbol sa231; levels 0-1
- BCL2_M1 macrophage :Mitochondria membrane_active: symbol sa232; levels 0-1
- BAD: symbol sa233; levels 0-1; fixed
- FADD: symbol sa235; levels 0-1
- CASP8: symbol sa237; levels 0-1
- CASP3: symbol sa239; levels 0-1
- CASP7: symbol sa241; levels 0-1
- apoptosis_M1_macrophage_phenotype: symbol sa260; levels 0-1
- proliferation/survival_M1_macrophage_phenotype: symbol sa268; levels 0-1
- osteoclastogenesis_M1_macrophage_phenotype: symbol sa269; levels 0-1
- IFNa_M1 macrophage : Extracellular Space: symbol sa273; levels 0-1
- IFNb_M1 macrophage : Extracellular Space: symbol sa274; levels 0-1
- MDM2_phosphorylated: symbol sa278; levels 0-1
- p53_phosphorylated: symbol sa280; levels 0-1
- BCL2L1_M1 macrophage :Mitochondria: symbol sa281; levels 0-1
- BCL2L1_M1 macrophage :Mitochondria_active: symbol sa282; levels 0-1
- Mcl1_rna: symbol sa285; levels 0-1
- Bim: symbol sa286; levels 0-1
- IFNg_M1 macrophage : Extracellular Space: symbol sa287; levels 0-1
- STAT2: symbol sa290; levels 0-1; fixed
- STAT1: symbol sa292; levels 0-1
- IRF9: symbol sa293; levels 0-1; fixed
- SOS1: symbol sa295; levels 0-1
- HRAS: symbol sa297; levels 0-1
- p21_rna: symbol sa300; levels 0-1
- NICD: symbol sa307; levels 0-1
- NCID: symbol sa308; levels 0-1
- STAT3: symbol sa331; levels 0-1
- IL23_M1 macrophage : Extracellular Space: symbol sa333; levels 0-1
- INHBA: symbol sa334; levels 0-1; fixed
- CypA: symbol sa335; levels 0-1; fixed
- p15_rna: symbol sa347; levels 0-1
- SMAD2_phosphorylated: symbol sa350; levels 0-1
- SMAD4: symbol sa351; levels 0-1; fixed
- CCL2_M1 macrophage : Extracellular Space: symbol sa367; levels 0-1
- STAT4: symbol sa377; levels 0-1
- GNAI3: symbol sa402; levels 0-1
- c-FOS_M1 macrophage : Cytoplasm_active: symbol sa403; levels 0-1
- c-JUN_phosphorylated_M1 macrophage : Cytoplasm: symbol sa404; levels 0-1
- c-JUN: symbol sa405; levels 0-1
- c-FOS_M1 macrophage : Cytoplasm: symbol sa406; levels 0-1
- TSG6: symbol sa407; levels 0-1; fixed
- c-FOS_M1 macrophage : nucleus: symbol sa408; levels 0-1
- c-JUN_phosphorylated_M1 macrophage : nucleus: symbol sa409; levels 0-1
- IL18_M1 macrophage : Cytoplasm: symbol sa419; levels 0-1
- IL1B_M1 macrophage : Cytoplasm: symbol sa420; levels 0-1
- Casp1: symbol sa421; levels 0-1; fixed
- NLRP3: symbol sa422; levels 0-1
- ASC: symbol sa423; levels 0-1; fixed
- FAS: symbol sa427; levels 0-1
- DAXX: symbol sa428; levels 0-1
- FOXO_M1 macrophage : Cytoplasm: symbol sa433; levels 0-1
- FOXO_M1 macrophage : nucleus: symbol sa435; levels 0-1
- Sirt1: symbol sa437; levels 0-1; fixed
- CXCR1: symbol sa441; levels 0-1; fixed
- IL8_M1 macrophage : Extracellular Space: symbol sa442; levels 0-1
- Src: symbol sa444; levels 0-1
- IL23_M1 macrophage : Secreted components: symbol sa2445; levels 0-1
- IL12_M1 macrophage : Secreted components: symbol sa2446; levels 0-1
- IL6_M1 macrophage : Secreted components: symbol sa2447; levels 0-1
- IFNg_M1 macrophage : Secreted components: symbol sa2448; levels 0-1
- IFNb_M1 macrophage : Secreted components: symbol sa2449; levels 0-1
- IFNa_M1 macrophage : Secreted components: symbol sa2450; levels 0-1
- FASL_M1 macrophage : Secreted components: symbol sa2451; levels 0-1
- IL8_M1 macrophage : Secreted components: symbol sa2452; levels 0-1
- CCL2_M1 macrophage : Secreted components: symbol sa2454; levels 0-1
- CSF2_M1 macrophage : Secreted components: symbol sa2455; levels 0-1
- TNF_M1 macrophage : Secreted components: symbol sa2456; levels 0-1
- IL18_M1 macrophage : Secreted components: symbol sa2457; levels 0-1
- IL1B_M1 macrophage : Secreted components: symbol sa2461; levels 0-1
- CCl21: symbol sa2495; levels 0-1; fixed
- PRKCQ: symbol sa2541; levels 0-1; fixed
- IKK2_phosphorylated: symbol sa2543; levels 0-1
- IKK1_phosphorylated: symbol sa2546; levels 0-1; fixed
- TNFSF11: symbol sa2602; levels 0-1; fixed; UniProt O14788 TNFSF11; GeneID 8600; Ensembl ENSG00000120659; hgnc 11926; hgnc TNFSF11; refseq NM_003701
- col4a4: symbol sa2636; levels 0-1; fixed
- PTK2: symbol sa2649; levels 0-1
- INHBB: symbol sa2688; levels 0-1; fixed
- CXCL1_M1 macrophage : Extracellular Space: symbol sa3188; levels 0-1; hgnc 4602; hgnc CXCL1; UniProt P09341 CXCL1; Ensembl ENSG00000163739; GeneID 2919; refseq NM_001511
- IFNE: symbol sa3200; levels 0-1; fixed
- gal: symbol sa3257; levels 0-1; fixed
- RHOA: symbol sa3266; levels 0-1
- PTPN6: symbol sa3309; levels 0-1
- SYK: symbol sa3311; levels 0-1
- PIK3AP1_phosphorylated: symbol sa3313; levels 0-1
- CRKL_phosphorylated: symbol sa3360; levels 0-1
- STAT5_phosphorylated: symbol sa3362; levels 0-1
- c-Myc_rna: symbol sa3367; levels 0-1
- col4a5: symbol sa3714; levels 0-1; fixed
- JAK2: symbol sa3818; levels 0-1
- JAK1: symbol sa3825; levels 0-1
- TRAF6: symbol sa10; levels 0-1; fixed
- FASL_M1 macrophage : Extracellular Space: symbol sa3833; levels 0-1
- SMAD7: symbol sa3835; levels 0-1; fixed
- INPP5A: symbol sa3836; levels 0-1; fixed
- DUSP1: symbol sa3837; levels 0-1; fixed
- PRKG1: symbol sa3838; levels 0-1; fixed

Logical rules
- IL18/IL18R1_complex: level 1 if sa1 = 1; otherwise 0
   inputs: IL18_M1 macrophage : Extracellular Space (activates)
   PMID 10679398
- TRAF2/TRAF6_complex: level 1 if csa290 = 1; otherwise 0
   inputs: TNFSF11/TNFRSF11_complex (activates)
   Reference hsa04064+7189
- TRAF6/TAB1/TAB2/TAK1_complex: level 1 if sa32 = 1 and sa35 = 1 and sa34 = 1 and sa5 = 1 and sa34 = 1 and csa466 = 1; otherwise 0
   inputs: TRAF6_ubiquitinated (activates), TAB2_phosphorylated (activates), TAB1 (activates), TAK1 (activates), TRAF2/TRAF6_complex (activates)
   PMID 11518704
   Reference hsa04064+6887
- RELA/NFKB1_complex_M1 macrophage : nucleus: level 1 if (sa335 = 1 or sa190 = 1) and csa13 = 1; otherwise 0
   inputs: RELA/NFKB1_complex_M1 macrophage : Cytoplasm (activates), CypA (activates), Prkcd (activates)
   PMID 9824778, PMID 8630106
- IKK_complex: level 1 if csa16 = 1 or csa3 = 1 or sa123 = 1 or csa38 = 1 or sa7 = 1 or csa4 = 1 or csa42 = 1; otherwise 0
   inputs: TRAF6/TAB1/TAB2/TAK1_complex (activates), TRAF6/ECSIT/MEKK1/TAB1/TAB2/TAK1_complex (activates), AKT1 (activates), TRAF2/RIP1/TRADD/TAK1/TAB1/TAB2_complex (activates), NIK (activates), TRADD/TRAF2/RIP1_complex (activates), CSF2RA/CSF2RB/CSF2_complex (activates)
   PMID 10837071, PMID 9689078, PMID 18292232, PMID 10795740, PMID 19609947, PMID 26896735
   Reference hsa04620+6885 Reference hsa04151+207 Reference hsa04668+6885
- RELA/NFKB1_complex_M1 macrophage : Cytoplasm: level 1 if (csa8 = 1 or csa26 = 1) and csa2 = 1 or csa280 = 1 and csa279 = 1; otherwise 0
   inputs: NFKBIA/RELA/NFKB1_complex (activates), IKK_complex (activates), IKKE/TBK1/TRAF3_complex (activates), RELA/NFKB1/NFKBIE_complex (activates), IKK1/IKK2_complex (activates)
   PMID 16301742, PMID 12692549, PMID 27014261, PMID 17804627, PMID 17047224, PMID 15352157
   Reference hsa04620+4790
- TRAF6/ECSIT/MEKK1/TAB1/TAB2/TAK1_complex: level 1 if sa42 = 1 and sa43 = 1 and sa32 = 1 and sa5 = 1 and sa34 = 1 and sa35 = 1; otherwise 0
   inputs: MEKK1 (activates), ECSIT (activates), TRAF6_ubiquitinated (activates), TAK1 (activates), TAB1 (activates), TAB2_phosphorylated (activates)
   PMID 10465784
- TNF/TNFRSF1A_complex: level 1 if sa26 = 1; otherwise 0
   inputs: TNF_M1 macrophage : Extracellular Space (activates)
   PMID 16474009
- MYD88/TIRAP/TOLLIP_complex: level 1 if csa28 = 1 or csa23 = 1; otherwise 0
   inputs: TLR1/TLR2/biglycan_complex (activates), TLR2/TLR6/biglycan_complex (activates)
   Reference hsa04620+7097 Reference hsa04620+10333
- TLR9/DNA_complex: level 1 if sa176 = 1; otherwise 0
   inputs: DNA_simple_molecule (activates)
- IL1/IL1R_complex: level 1 if sa20 = 1 and csa467 = 1; otherwise 0
   inputs: IL1B_M1 macrophage : Extracellular Space (activates), IL1R_complex (activates)
   PMID 3011895
- SHP2/GRB2_complex: level 1 if sa3818 = 1 or csa464 = 1 or csa462 = 1 or csa460 = 1; otherwise 0
   inputs: JAK2 (activates), JAK1/JAK2_complex (activates), JAK1/TYK2_complex (activates), JAK2/TYK2_complex (activates)
   PMID 9794795, PMID 22215012
   Reference hsa04630+5781 Reference hsa04630+3717
- GAL/GALR2_complex: level 1 if sa3257 = 1; otherwise 0
   inputs: gal (activates)
   PMID 17604107
- TRAM1/TRIF_complex: level 1 if sa179 = 1 and sa134 = 1; otherwise 0
   inputs: TRIF (activates), TRAM1 (activates)
   PMID 21826793
- GNA12/GNA13_complex: level 1 if csa384 = 1; otherwise 0
   inputs: GAL/GALR2_complex (activates)
   PMID 109805993
- IRAK1/IRAK4_complex: level 1 if sa30 = 1 and sa31 = 1; otherwise 0
   inputs: IRAK4_phosphorylated (activates), IRAK1 (activates)
   PMID 30076215, PMID 20862390
   Reference hsa04620+3654
- TLR3/dsRNA_complex: level 1 if sa177 = 1; otherwise 0
   inputs: dsRNA_simple_molecule (activates)
- TRAF2/RIP1/TRADD/TAK1/TAB1/TAB2_complex: level 1 if csa4 = 1 and sa5 = 1 and sa35 = 1 and sa34 = 1; otherwise 0
   inputs: TRADD/TRAF2/RIP1_complex (activates), TAK1 (activates), TAB2_phosphorylated (activates), TAB1 (activates)
   PMID 12547194, PMID 16260783
- ACVR2A/ACVR2B/INHBB_complex: level 1 if sa2688 = 1 and csa70 = 1; otherwise 0
   inputs: INHBB (activates), ACVR2A/ACVR2B_complex (activates)
   Reference hsa04350+3625
- STAT3/STAT3_complex: level 1 if sa331 = 1; otherwise 0
   inputs: STAT3 (activates)
   PMID 27734410
- IFNAR1/IFNAR2/IFNb_complex: level 1 if sa274 = 1 and csa43 = 1; otherwise 0
   inputs: IFNb_M1 macrophage : Extracellular Space (activates), IFNAR1/IFNAR2_complex (activates)
   Reference hsa04151+3455
- STAT4/STAT4_complex: level 1 if sa377 = 1; otherwise 0
   inputs: STAT4 (activates)
- IKKE/TBK1/TRAF3_complex: level 1 if sa136 = 1 and csa58 = 1; otherwise 0
   inputs: TRAF3 (activates), IKKE/TBK1_complex (activates)
   PMID 24929003
   Reference hsa04620+7187
- TLR1/TLR2/biglycan_complex: level 1 if sa112 = 1 and csa25 = 1; otherwise 0
   inputs: biglycan_simple_molecule (activates), TLR1/TLR2_complex (activates)
- NICD/CSL/SKIP/MAML1/ep300_complex: level 1 if sa307 = 1; otherwise 0
   inputs: NICD (activates)
- FASL/FAS_complex: level 1 if sa3833 = 1 and sa427 = 1; otherwise 0
   inputs: FASL_M1 macrophage : Extracellular Space (activates), FAS (activates)
   Reference hsa04210+355
- JAK2/TYK2_complex: level 1 if csa81 = 1; otherwise 0
   inputs: IL12RB/IL12_complex (activates)
   https://www.sinobiological.com/pathways/il12-signaling-pathway
- IL23R/IL12RB1/IL23_complex: level 1 if csa69 = 1 and sa333 = 1; otherwise 0
   inputs: IL23R/IL12RB1_complex (activates), IL23_M1 macrophage : Extracellular Space (activates)
   PMID 16622035
- IL12RB/IL12_complex: level 1 if sa96 = 1 and csa80 = 1; otherwise 0
   inputs: IL12_M1 macrophage : Extracellular Space (activates), IL12RB_complex (activates)
- STAT1/STAT2/IRF9_complex: level 1 if (csa462 = 1 or csa460 = 1) and sa290 = 1 and sa292 = 1 and sa293 = 1; otherwise 0
   inputs: STAT2 (activates), STAT1 (activates), IRF9 (activates), JAK1/TYK2_complex (activates), JAK2/TYK2_complex (activates)
   PMID 23063572
   Reference hsa04630+6773
- STAT1/STAT1_complex: level 1 if sa292 = 1; otherwise 0
   inputs: STAT1 (activates)
- SMAD2/SMAD4_complex: level 1 if sa350 = 1 and sa351 = 1; otherwise 0
   inputs: SMAD2_phosphorylated (activates), SMAD4 (activates)
   Reference hsa04350+4089
- IFNGR1/IFNGR2/IFNg_complex: level 1 if sa287 = 1 and csa64 = 1; otherwise 0
   inputs: IFNg_M1 macrophage : Extracellular Space (activates), IFNGR1/IFNGR2_complex (activates)
   Reference hsa04630+3459
- IL6/IL6R/IL6ST_complex: level 1 if sa16 = 1; otherwise 0
   inputs: IL6_M1 macrophage : Extracellular Space (activates)
- CCL2/CCR2_complex: level 1 if sa367 = 1; otherwise 0
   inputs: CCL2_M1 macrophage : Extracellular Space (activates)
   PMID 17896975
- CSF2RA/CSF2RB/CSF2_complex: level 1 if csa41 = 1 and sa226 = 1; otherwise 0
   inputs: CSF2RA/CSF2RB_complex (activates), CSF2_M1 macrophage : Extracellular Space (activates)
   br/>Reference hsa04060+1437
- p300/SP1_complex: level 1 if csa75 = 1; otherwise 0
   inputs: SMAD2/SMAD4_complex (activates)
   Reference hsa04350+6667
- NLRP3 INFLAMMASOME_complex: level 1 if sa422 = 1 and sa421 = 1 and sa423 = 1; otherwise 0
   inputs: NLRP3 (activates), Casp1 (activates), ASC (activates)
   PMID 31036962
- IFNAR1/IFNAR2/IFNa_complex: level 1 if sa273 = 1 and csa43 = 1; otherwise 0
   inputs: IFNa_M1 macrophage : Extracellular Space (activates), IFNAR1/IFNAR2_complex (activates)
   Reference hsa04151+3454
- C5a/C5aR1_complex: level 1 if sa18 = 1; otherwise 0
   inputs: c5a (activates)
- CXCR1/IL8_complex: level 1 if sa442 = 1 and sa441 = 1; otherwise 0
   inputs: IL8_M1 macrophage : Extracellular Space (activates), CXCR1 (activates)
   Reference hsa04060+3576
- CCL21/CCR7_complex: level 1 if sa2495 = 1; otherwise 0
   inputs: CCl21 (activates)
   Reference hsa04062+1236
- IKK1/IKK2_complex: level 1 if sa2546 = 1 and sa2543 = 1; otherwise 0
   inputs: IKK1_phosphorylated (activates), IKK2_phosphorylated (activates)
- TNFSF11/TNFRSF11_complex: level 1 if sa2602 = 1; otherwise 0
   inputs: TNFSF11 (activates)
   Reference hsa04064+8792
- ITGB1/ITGA1/col4a_complex: level 1 if sa2636 = 1 and csa297 = 1 or sa3714 = 1 and csa297 = 1; otherwise 0
   inputs: col4a4 (activates), ITGB1/ITGA1_complex (activates), col4a5 (activates)
   Reference hsa04151+3688
- ACVR2A/ACVR2B/INHBA_complex: level 1 if sa334 = 1 and csa70 = 1; otherwise 0
   inputs: INHBA (activates), ACVR2A/ACVR2B_complex (activates)
   PMID 31416681
   Reference hsa04350+3624
- CXCL1/CXCR1_complex: level 1 if sa3188 = 1 and sa441 = 1; otherwise 0
   inputs: CXCL1_M1 macrophage : Extracellular Space (activates), CXCR1 (activates)
   Reference hsa04062+2919
- IFNE/IFNAR1/IFNAR2_complex: level 1 if sa3200 = 1 and csa43 = 1; otherwise 0
   inputs: IFNE (activates), IFNAR1/IFNAR2_complex (activates)
- TLR2/TLR6/biglycan_complex: level 1 if sa112 = 1 and csa14 = 1; otherwise 0
   inputs: biglycan_simple_molecule (activates), TLR2/TLR6_complex (activates)
- STAT5/CRKL_complex: level 1 if sa3360 = 1 and sa3362 = 1; otherwise 0
   inputs: CRKL_phosphorylated (activates), STAT5_phosphorylated (activates)
   PMID 9872990
- JAK1/TYK2_complex: level 1 if csa67 = 1 or csa44 = 1 or csa45 = 1 or csa378 = 1; otherwise 0
   inputs: IL23R/IL12RB1/IL23_complex (activates), IFNAR1/IFNAR2/IFNb_complex (activates), IFNAR1/IFNAR2/IFNa_complex (activates), IFNE/IFNAR1/IFNAR2_complex (activates)
   PMID 16622035
   Reference hsa04151+3716
- JAK1/JAK2_complex: level 1 if csa51 = 1; otherwise 0
   inputs: IFNGR1/IFNGR2/IFNg_complex (activates)
   PMID 26366410
- TRADD/TRAF2/RIP1_complex: level 1 if sa183 = 1 or sa22 = 1; otherwise 0
   inputs: cIAP1 (activates), TRADD (activates)
   Reference hsa04668+8717
- IL18_M1 macrophage : Extracellular Space: level 1 if sa2457 = 1; otherwise 0
   inputs: IL18_M1 macrophage : Secreted components (activates)
- p38 MAP KINASE_phosphorylated_M1 macrophage : nucleus: level 1 if sa24 = 1; otherwise 0
   inputs: p38 MAP KINASE_phosphorylated_M1 macrophage : Cytoplasm (activates)
   PMID 18006472
- NIK: level 1 if csa16 = 1 or csa4 = 1 or csa466 = 1; otherwise 0
   inputs: TRAF6/TAB1/TAB2/TAK1_complex (activates), TRADD/TRAF2/RIP1_complex (activates), TRAF2/TRAF6_complex (activates)
   PMID 9020361
   Reference hsa04064+9020
- MYD88: level 1 if csa21 = 1 or sa27 = 1 or csa6 = 1; otherwise 0
   inputs: IL1/IL1R_complex (activates), TLR5 (activates), IL18/IL18R1_complex (activates)
   PMID 12799462, PMID 15860593, PMID 24115947
   Reference hsa04062+7100 Reference hsa04620+51284 Reference hsa04620+54106
- MKK3_phosphorylated: level 1 if csa16 = 1 or csa3 = 1 or csa38 = 1 or sa189 = 1; otherwise 0
   inputs: TRAF6/TAB1/TAB2/TAK1_complex (activates), TRAF6/ECSIT/MEKK1/TAB1/TAB2/TAK1_complex (activates), TRAF2/RIP1/TRADD/TAK1/TAB1/TAB2_complex (activates), ASK1 (activates)
   PMID 11274345, PMID 31780630
   Reference hsa04620+6885
- IL6_M1 macrophage : Extracellular Space: level 1 if sa2447 = 1; otherwise 0
   inputs: IL6_M1 macrophage : Secreted components (activates)